Tetracycline
Rattus norvegicus, Comparative Toxicogenomics Database, MeSH D013752

Tetracycline results in decreased expression of mRNA:
- Abcb11, Acadm, Acly, Acsl1, Aldh3a2, Cat, Cyb5r3, Cyp2d3, Fabp1, Fads1, Fasn, Fmo1, Gpx1, Gstm3, Hibadh, Lipc, Maob, Mug1, Otc, Pklr, Pygl, Slco1b2, Spin2b, Thrsp, Ttr, Txnrd1 (PMID 17522070)
- Acox2, Apob, Ccnd1, Cpt1a, Cyp1a1, CYP3A4, Cyp4a1, Cyp7a1, Elovl6, Gsta2, Gys2, Hmgcr, Hpn, Nqo1, Ppara, Slc2a5, Top2a, UGT1A6 (PMID 19224547)
- Abcb4, Abcc2, Abcg5, Slc10a1, Slco1a1 (PMID 27765674)
- Foxa1, Hhex, Hnf4a (PMID 24469900)
- Myc, Scd, Srebf1 (PMID 17202758)
- Rgn (PMID 12883083)

Tetracycline results in increased expression of mRNA:
- ABCB1, Abcc3, Aldoa, Apex1, Asl, Btg2, Calu, Ccng1, Clu, Ctsl, Fga, Fgb, Gadd45a, Hspa1a, Icam1, Igfbp1, Krt18, Krt8, Lbp, Lgals3, Lpl, Mir16-2, Myc, Nfkbib, Odc1, Ptma, Pvr, S100a8, S100a9, Slc2a1, Stat3, Timp1, Tnfrsf1a, Tp53, Txn1 (PMID 17522070)
- Gstp1, Hmox1, Slc2a3, Txnrd1 (PMID 19224547)
- Cyp4a1, Ddit3 (PMID 12883083)
- Abcc4 (PMID 27765674)

Tetracycline results in increased expression of protein:
- Ak4, Bckdha, Ca3, Glud1, Hspd1, Me1 (PMID 16538043)

Tetracycline results in decreased expression of protein:
- Ndrg2, Tf (PMID 16538043)

Tetracycline affects the expression of mRNA:
- Nefh (PMID 22954530)

Effects on cell and tissue processes:
- Tetracycline results in increased membrane lipid catabolic process, in Liver, Hepatocytes (PMID 6316840)
